Organism: Chlorobaculum parvum (strain DSM 263 / NCIMB 8327) (Chlorobium vibrioforme subsp. thiosulfatophilum)

Sub-pathway: CoA from (R)-pantothenate
Step 1 of 5: Type III pantothenate kinase, gene coaX (Cpar_0757), UniProt B3QMM1, EC 2.7.1.33
  (R)-pantothenate + ATP = (R)-4'-phosphopantothenate + ADP + H(+) [RHEA:16373]
  Cofactors: NH4(+), K(+)
  Location: Cytoplasm
  Evidence for the pathway: by sequence model
Step 4 of 5: Phosphopantetheine adenylyltransferase, gene coaD (Cpar_1247), UniProt B3QNZ9, EC 2.7.7.3
  (R)-4'-phosphopantetheine + ATP + H(+) = 3'-dephospho-CoA + diphosphate [RHEA:19801]
  Cofactors: Mg(2+)
  Location: Cytoplasm
  Evidence for the pathway: by sequence model

Pathway: coenzyme A biosynthesis (cofactor biosynthesis) in Chlorobaculum parvum (strain DSM 263 / NCIMB 8327) (Chlorobium vibrioforme subsp. thiosulfatophilum).
